MNXR106886: proline racemase

Reaction: L-proline (MNXM114) = D-proline (MNXM162989)
Mass and charge balanced.
Compounds:
- L-proline (MNXM114; chebi:60039), C5H9NO2, charge 0, SMILES O=C([O-])[C@@H]1CCC[NH2+]1
- D-proline (MNXM162989; chebi:57726), C5H9NO2, charge 0, SMILES O=C([O-])[C@H]1CCC[NH2+]1
EC numbers: 5.1.1.4 (proline racemase); 5.1.1.8 (4-hydroxyproline epimerase)

The same reaction in each source database:
- BiGG PROR: D-Proline = L-Proline
- KEGG R01255 (proline racemase): L-Proline <=> D-Proline
- MetaCyc PROLINE-RACEMASE-RXN: L-proline <=> D-proline
- Rhea 10680: L-proline = D-proline
- SABIO-RK 1473: L-Proline = D-Proline
- ModelSEED rxn00933 (proline racemase; L-Proline racemase; R01255): L-Proline = D-Proline
- VMH PROLR: L-proline => D-proline
